(E)-hexadec-2-enoic acid (cpd25828) in ModelSEED biochemistry

formula C16H29O2, charge -1, mass 254.0; SMILES CCCCCCCCCCCCC/C=C/C(=O)[O-]; InChIKey ZVRMGCSSSYZGSM-CCEZHUSRSA-M

Synonyms: (2E)-hexadecenoate; (2E)-hexadec-2-enoate; (E)-2-hexadecenoate; (E)-hexadec-2-enoate; 2-palmitoleate; 2-palmitoleic acid; gaidic acid; trans-16:1delta2

MetaCyc CPD-9768; ChEBI 72745

Formed in:
- H2O + NAD + 2-trans-Hexadecenal => NADH + 2 H+ + (E)-hexadec-2-enoic acid (rxn47320)
Consumed in:
- ATP + CoA + (E)-hexadec-2-enoic acid <=> PPi + AMP + (2E)-Hexadecenoyl-CoA (rxn41228)
- ATP [inside] + CoA [inside] + H+ [outside] + (E)-hexadec-2-enoic acid [outside] <=> PPi [inside] + AMP [inside] + H+ [inside] + (2E)-Hexadecenoyl-CoA [inside] (rxn53216)